# SNARE complex STX1B-SNAP25-VAMP2
Organism: Homo sapiens
Complex Portal accession: CPX-26397
Also called: Syntaxin-1B-SNAP25-Synaptobrevin-2 complex
Assembly: Heterotrimer

SNARE complex required for fusion of synaptic vesicles enabling Ca2+-dependent neurotransmitter release at presynaptic terminals, specifically regulation of basal extracellular dopamine levels. Mediates membrane fusion through the spontaneous assembly of four complementary SNARE (soluble N-ethylmaleimide-sensitive factor attachment protein receptors) motifs. SNAREs bind to each other in-trans, that is, with SNAREs anchored in each apposed tethered membrane. The assembly process leads to a tight connection between the fusing membranes and initiates membrane fusion. STX1B and SNAP25 are anchored to the presynaptic membrane, whereas VAMP2 is located on the synaptic vesicle membrane.

Properties: When interacting sets of SNAREs are combined, the SNARE motifs spontaneously associate to form elongated coiled coils of four intertwined, parallel alpha-helices (a SNAREpin), with each helix being provided by a different SNARE motif. The centre of the bundle contains 16 stacked layers of interacting side chains. These layers are largely hydrophobic, except for a central 0 layer that contains three highly conserved glutamine (Q) residues and one highly conserved arginine (R) residue. SNARE motifs are classified into Qa-, Qb-, Qc- and R-SNAREs and the hetero-oligomeric SNARE complexes that drive membrane fusion require that each parallel four-helix bundles is invariant and contains one each of the Qa-, Qb-, Qc- and R-SNAREs. SNAP25 contains both a Qb- and Qc-SNARE motif.

Gene Ontology: synaptobrevin 2-SNAP-25-syntaxin-1a complex (GO:0070044); synaptic vesicle membrane (GO:0030672); presynaptic membrane (GO:0042734); neurotransmitter secretion (GO:0007269); vesicle fusion (GO:0006906)

Components:
1. SNAP25 (Synaptosomal-associated protein 25, UniProt P60880), 1 copy
2. STX1B (Syntaxin-1B, UniProt P61266), 1 copy
3. VAMP2 (Vesicle-associated membrane protein 2, UniProt P63027), 1 copy

Evidence: biological system reconstruction evidence based on paralogy evidence used in manual assertion (ECO:0005546)
References: PMID 37848589, PMID 29139159, PMID 20798282, PMID 26635000